MNXR145171: hexa-arabinofuranoside synthesis

Reaction: 5 trans,octa-cis-decaprenylphospho-beta-D-arabinofuranose (MNXM1372587) + D-arabinose (MNXM544) = 5 (E,E,E,E,E,E,E,Z,Z) decaprenyl phosphate (MNXM733080) + Hexa arabinofuranoside (MNXM7419)
Not balanced or not checked.

The same reaction in each source database:
- ModelSEED rxn10666 (hexa-arabinofuranoside synthesis; HAS): D-Arabinose + 5 decaprenylphosphoryl-beta-D-arabinofuranose = 5 (E,E,E,E,E,E,E,Z,Z) decaprenyl phosphate + hexa arabinofuranoside
